BioModels MODEL1012110001: Li2010_YeastGlycolysis

Organism: Saccharomyces cerevisiae S288C
Publication: PMID 21114840

Compartments: Cytoplasm (size 1) GO:0005737; Plasma membrane (size 1) GO:0005886; Extracellular (size 1) GO:0005576

Species
- D-Fructose 1,6-bisphosphate: symbol M_276; in Cytoplasm; initial 0; CHEBI:16905
- ATP: symbol M_172; in Cytoplasm; initial 3.5; CHEBI:15422
- D-Fructose 6-phosphate: symbol M_273; in Cytoplasm; initial 0; CHEBI:15946
- D-Glucose 6-phosphate: symbol M_292; in Cytoplasm; initial 0; CHEBI:15954
- 3-Phospho-D-glyceroyl phosphate: symbol M_4; in Cytoplasm; initial 0; CHEBI:16001
- ADP: symbol M_135; in Cytoplasm; initial 0; CHEBI:16761
- D-Glycerate 2-phosphate: symbol M_36; in Cytoplasm; initial 0; CHEBI:17835
- Glyceraldehyde 3-phosphate: symbol M_289; in Cytoplasm; initial 0; CHEBI:29052
- Nicotinamide adenine dinucleotide: symbol M_411; in Cytoplasm; initial 4; CHEBI:15846
- Phosphate: symbol M_454; in Cytoplasm; initial 4; CHEBI:18367
- D-Glucose: symbol M_304; in Cytoplasm; initial 50; CHEBI:17634
- 3-Phospho-D-glycerate: symbol M_57; in Cytoplasm; initial 0; CHEBI:17794
- H+: symbol M_329; in Cytoplasm; initial 4; CHEBI:15378
- Phosphoenolpyruvate: symbol M_446; in Cytoplasm; initial 0; CHEBI:18021
- Pyruvate: symbol M_483; in Cytoplasm; initial 0; CHEBI:15361
- Dihydroxyacetone phosphate: symbol M_234; in Cytoplasm; initial 0; CHEBI:16108
- H2O: symbol M_330; in Cytoplasm; initial 0; CHEBI:15377
- Nicotinamide adenine dinucleotide - reduced: symbol M_412; in Cytoplasm; initial 0; CHEBI:16908
- Acetaldehyde: symbol M_121; in Cytoplasm; initial 0; CHEBI:15343
- CO2: symbol M_203; in Cytoplasm; initial 0; CHEBI:16526
- YKL060C: symbol E_375; in Cytoplasm; initial 0.18915; SGD S000001543; UniProt P14540 FBA1
- YGR240C:YMR205C: symbol Cx_40; in Cytoplasm; initial 0.00337857; UniProt P16861 PFK1; UniProt P16862 PFK2
- YBR196C: symbol E_417; in Cytoplasm; initial 0.0110397; SGD S000000400; UniProt P12709 PGI1
- YCR012W: symbol E_670; in Cytoplasm; initial 0.0551103; SGD S000000605; UniProt P00560 PGK1
- YGR254W: symbol E_352; in Cytoplasm; initial 0.0925997; SGD S000003486; UniProt P00924 ENO1
- YJL052W: symbol E_426; in Cytoplasm; initial 0.0345345; SGD S000003588; UniProt P00360 TDH1
- YFR053C: symbol E_502; in Cytoplasm; initial 0.00166469; SGD S000001949; UniProt P04806 HXK1
- YKL152C: symbol E_336; in Cytoplasm; initial 0.0632294; SGD S000001635; UniProt P00950 GPM1
- YAL038W: symbol E_726; in Cytoplasm; initial 0.297887; SGD S000000036; UniProt P00549 CDC19
- YLR044C: symbol E_24; in Cytoplasm; initial 0.0952087; SGD S000004034; UniProt P06169 PDC1

Reactions
1. fructose-bisphosphate aldolase: D-Fructose 1,6-bisphosphate <=> Dihydroxyacetone phosphate + Glyceraldehyde 3-phosphate
   modifier: YKL060C
   rate = C_1 * function_1(C_1, Et, Ks, M_276, kcat)
   with Et = 4.0625e-05, Ks = 0.450701, kcat = 4.13856
   EC 4.1.2.13, PMID 8435847
2. phosphofructokinase: ATP + D-Fructose 6-phosphate <=> ADP + D-Fructose 1,6-bisphosphate + H+
   modifier: YGR240C:YMR205C
   rate = C_1 * function_4_phosphofructokinase(C_1, M_172, M_273, k0)
   with k0 = 1
   EC 2.7.1.11, PMID 3007939
3. glucose-6-phosphate isomerase: D-Glucose 6-phosphate <=> D-Fructose 6-phosphate
   modifier: YBR196C
   rate = C_1 * function_2(C_1, I, Ki, Km, M_292, Vmax)
   with I = 0, Ki = 1.9, Km = 0.86, Vmax = 0
   EC 5.3.1.9, PMID 8435847
4. phosphoglycerate kinase: 3-Phospho-D-glyceroyl phosphate + ADP <=> 3-Phospho-D-glycerate + ATP
   modifier: YCR012W (raises the rate)
   rate = C_1 * function_3(C_1, E_670, Km, M_57, kcat)
   with Km = 0.77, kcat = 343.5
   EC 2.7.2.3, PMID 6347186
5. enolase: D-Glycerate 2-phosphate <=> H2O + Phosphoenolpyruvate
   modifier: YGR254W
   rate = C_1 * function_4_enolase(C_1, Km, M_36, Vmax)
   with Km = 48, Vmax = 42
   EC 4.2.1.11, PMID 7520111
6. glyceraldehyde-3-phosphate dehydrogenase: Glyceraldehyde 3-phosphate + Nicotinamide adenine dinucleotide + Phosphate <=> 3-Phospho-D-glyceroyl phosphate + H+ + Nicotinamide adenine dinucleotide - reduced
   modifier: YJL052W
   rate = C_1 * function_4(C_1, M_289, M_411, M_454, k1)
   with k1 = 1
   EC 1.2.1.12, PMID 3905788
7. hexokinase (D-glucose:ATP): ATP + D-Glucose <=> ADP + D-Glucose 6-phosphate + H+
   modifier: YFR053C
   rate = C_1 * function_5(C_1, M_172, M_304, k2)
   with k2 = 1
   EC 2.7.1.1, PMID 6394965
8. phosphoglycerate mutase: 3-Phospho-D-glycerate <=> D-Glycerate 2-phosphate
   modifier: YKL152C
   rate = C_1 * function_6(C_1, M_57, k3)
   with k3 = 1
   EC 5.4.2.1, PMID 3033435
9. pyruvate kinase: ADP + H+ + Phosphoenolpyruvate <=> ATP + Pyruvate
   modifier: YAL038W
   rate = C_1 * function_7(C_1, M_135, M_329, M_446, k4)
   with k4 = 1
   EC 2.7.1.40, PMID 6185493
10. pyruvate decarboxylase: H+ + Pyruvate <=> Acetaldehyde + CO2
   modifier: YLR044C
   rate = C_1 * function_8(C_1, M_329, M_483, k5)
   with k5 = 1
   EC 4.1.1.1

Functions
- function_1(C_1, Et, Ks, M_276, kcat) = kcat * Et * M_276 / (Ks + M_276) / C_1
- function_4_phosphofructokinase(C_1, M_172, M_273, k0) = k0 * M_172 * M_273 / C_1
- function_2(C_1, I, Ki, Km, M_292, Vmax) = Vmax * M_292 / (Km * (1 + I / Ki) + M_292) / C_1
- function_3(C_1, E_670, Km, M_57, kcat) = E_670 * kcat * M_57 / (Km + M_57) / C_1
- function_4_enolase(C_1, Km, M_36, Vmax) = Vmax * M_36 / (Km + M_36) / C_1
- function_4(C_1, M_289, M_411, M_454, k1) = k1 * M_289 * M_411 * M_454 / C_1
- function_5(C_1, M_172, M_304, k2) = k2 * M_172 * M_304 / C_1
- function_6(C_1, M_57, k3) = k3 * M_57 / C_1
- function_7(C_1, M_135, M_329, M_446, k4) = k4 * M_135 * M_329 * M_446 / C_1
- function_8(C_1, M_329, M_483, k5) = k5 * M_329 * M_483 / C_1